Adgrf2, Adgrf4 mouse PMID:36929047
Organism: Mus musculus
Type: Gene Ontology causal activity model

Activities:
1. activity of Adgrf2 [mutant phenotype: PMID 36929047]
   is causally upstream of or within enamel mineralization [mutant phenotype: PMID 36929047]

2. activity of Adgrf2 [mutant phenotype: PMID 36929047]
   is causally upstream of or within amelogenesis [mutant phenotype: PMID 36929047]

3. activity of Adgrf2 [mutant phenotype: PMID 36929047]
   is causally upstream of or within step 4 (gene expression) [mutant phenotype: PMID 36929047]

4. gene expression
   input: Klk4 [PMID 36929047]
   occurs in: tooth epithelium [PMID 36929047]

5. activity of Adgrf2 [mutant phenotype: PMID 36929047]
   is causally upstream of or within step 6 (response to pH) [mutant phenotype: PMID 36929047]

6. response to pH
   occurs in: tooth epithelium [PMID 36929047]

7. activity of Adgrf4 [mutant phenotype: PMID 36929047]
   is causally upstream of or within tooth mineralization [mutant phenotype: PMID 36929047]

8. activity of Adgrf2 [mutant phenotype: PMID 36929047]
   is causally upstream of or within tooth mineralization [mutant phenotype: PMID 36929047]

9. activity of Adgrf4 [mutant phenotype: PMID 36929047]
   is causally upstream of or within step 10 (gene expression) [mutant phenotype: PMID 36929047]

10. gene expression
   input: Klk4 [PMID 36929047]
   occurs in: tooth epithelium [PMID 36929047]

Gene products: Adgrf2, Adgrf4, Klk4